Reaction: (R)-3-Hydroxybutanoate <-> (R)-3-Hydroxybutanoate (SABIO-RK)

Mus musculus: enzyme, Slc16a1 (P53986). Source: The kinetics, substrate and inhibitor specificity of the lactate transporter of Ehrlich-Lettre tumour cells studied with the intracellular pH indicator BCECF (PMID 7818477).
  - (R)-3-Hydroxybutanoate => (R)-3-Hydroxybutanoate; tissue Ehrlich ascites tumor cell; pH 7.4, 25 °C; Vmax 0.0003617 ± 2.183e-05 M s^-1, Km((R)-3-Hydroxybutanoate) 0.0101 ± 0.00053 M, rate const. 0.001 ± 0.0001 s^-1
Rattus norvegicus: enzyme, Slc16a1 (P53987). Source: The kinetics, substrate, and inhibitor specificity of the monocarboxylate (lactate) transporter of rat liver cells determined using the fluorescent intracellular pH indicator, 2',7'-bis(carboxyethyl)-5(6)-carboxyfluorescein (PMID 8557697).
  - (R)-3-Hydroxybutanoate => (R)-3-Hydroxybutanoate; tissue hepatocyte; rate law Michaelis-Menten; pH 7.4, 25 °C; Vmax 0.00032 ± 3e-05 M s^-1, Km((R)-3-Hydroxybutanoate) 0.0247 ± 0.00217 M